Organism: Homo sapiens
Source: PhosphoSitePlus kinase-substrate dataset
Notation: residue and position, then seven residues on each side, with modifiable residues in lower case

Substrates (1):
- NFE2L2 (NFE2 like bZIP transcription factor 2): S408 GDMVQPLsPSQGQST (in vivo, no information kinase); S577 DEDGkPysPSEYSLQ (in vivo, no information kinase); S215 VETTMVPsPEAKLTE (in vivo, no information kinase)

Kinase: ERK1 (mitogen-activated protein kinase 3)
